diacylglycerol kinase (CTP)
Rhea reaction RHEA:25948

Enzyme classification: EC 2.7.1.174, diacylglycerol kinase (CTP)
Equation: a 1,2-diacyl-sn-glycerol + CTP = a 1,2-diacyl-sn-glycero-3-phosphate + CDP + H(+)
Participants:
- a 1,2-diacyl-sn-glycerol [1,2-diacyl-sn-glycerol]: CHEBI:17815; formula C5H6O5R2, charge 0; SMILES [1*]C(=O)OC[C@H](CO)OC([2*])=O
- CTP [CTP(4−)]: CHEBI:37563; formula C9H12N3O14P3, charge -4; SMILES Nc1ccn([C@@H]2O[C@H](COP(=O)([O-])OP(=O)([O-])OP(=O)([O-])[O-])[C@@H](O)[C@H]2O)c(=O)n1
- a 1,2-diacyl-sn-glycero-3-phosphate [1,2-diacyl-sn-glycerol 3-phosphate(2−)]: CHEBI:58608; formula C5H5O8PR2, charge -2; SMILES [1*]C(=O)OC[C@H](COP(=O)([O-])[O-])OC([2*])=O
- CDP [CDP(3−)]: CHEBI:58069; formula C9H12N3O11P2, charge -3; SMILES Nc1ccn([C@@H]2O[C@H](COP(=O)([O-])OP(=O)([O-])[O-])[C@@H](O)[C@H]2O)c(=O)n1
- H(+) [hydron]: CHEBI:15378; formula H, charge 1; SMILES [H+]
Reaction SMILES (left to right): [1*]C(=O)OC[C@H](CO)OC([2*])=O.NC1=NC(=O)N([C@@H]2O[C@H](COP(=O)([O-])OP(=O)([O-])OP(=O)([O-])[O-])[C@@H](O)[C@H]2O)C=C1>>[1*]C(=O)OC[C@H](COP(=O)([O-])[O-])OC([2*])=O.NC1=NC(=O)N([C@@H]2O[C@H](COP(=O)([O-])OP(=O)([O-])[O-])[C@@H](O)[C@H]2O)C=C1.[H+]
Status: approved, chemically balanced.
Gene Ontology function: GO:0141035 CTP-dependent diacylglycerol kinase activity
Cross-references: MetaCyc RXN-12959; KEGG R09944

Enzymes curated in Swiss-Prot (3 proteins, 3 organisms):
- Saccharomyces cerevisiae (strain ATCC 204508 / S288c) (Baker's yeast): DGK1, CTP-dependent diacylglycerol kinase 1 (Q12382; experimental; PMID:18458075, PMID:18458076)
- Eremothecium gossypii (strain ATCC 10895 / CBS 109.51 / FGSC 9923 / NRRL Y-1056) (Yeast) (Ashbya gossypii): DGK1, CTP-dependent diacylglycerol kinase 1 (Q753I3; by similarity)
- Schizosaccharomyces pombe (strain 972 / ATCC 24843) (Fission yeast): ptp4, CTP-dependent diacylglycerol kinase 1 (P87170; by similarity)

Literature: PMID:18458076, PMID:18458075
